# caspase-9
EC 3.4.22.62
Class: Hydrolases > Acting on peptide bonds (peptidases) > Cysteine endopeptidases
Also called: CASP-9; ICE-like apoptotic protease 6; ICE-LAP6; apoptotic protease Mch-6; apoptotic protease-activating factor 3; APAF-3

Reaction
Strict requirement for an Asp residue at position P1 and with a marked preference for His at position P2. It has a preferred cleavage sequence of Leu-Gly-His-Asp!Xaa

Comment
Caspase-9 is an initiator caspase, as are caspase -2 (EC 3.4.22.55), caspase-8 (EC 3.4.22.61) and caspase-10 (EC 3.4.22.63) [1]. Caspase-9 contains a caspase-recruitment domain (CARD) in its N-terminal prodomain, which plays a role in procaspase activation [1]. An alternatively spliced version of caspase-9 also exists, caspase-9S, that inhibits apoptosis, similar to the situation found with caspase-2 [1]. Phosphorylation of caspase-9 from some species by Akt, a serine-threonine protein kinase, inhibits caspase activity in vitro and caspase activation in vivo [1]. The activity of caspase-9 is increased dramatically upon association with the apoptosome but the enzyme can be activated without proteolytic cleavage [2,3]. Procaspase-3 is the enzyme's physiological substrate [2]. Belongs in peptidase family C14.

Orthologs
caspase 9 (CASP9, K04399): human CASP9

History
EC 3.4.22.62 created 2007

References
Chang HY and Yang X. Proteases for cell suicide: functions and regulation of caspases. Microbiol Mol Biol Rev 64:821-46 (2000) PMID:11104820
Yin Q et al. Caspase-9 holoenzyme is a specific and optimal procaspase-3 processing machine. Mol Cell 22:259-68 (2006) PMID:16630893
Boatright KM et al. A unified model for apical caspase activation. Mol Cell 11:529-41 (2003) PMID:12620239
Salvesen GS and Boatright KM. Caspase-9. In: Barrett AJ, Rawlings ND, Woessner JF (eds). Handbook of Proteolytic Enzymes. 2nd ed. London: Elsevier; 2004. p. 1296-1298.
